# Domain-containing proteins not elsewhere classified
KEGG BRITE hierarchy ko04990

## Src homology (SH) domain-containing proteins
Signal transducing adaptor proteins
  K23688 BCAR3, SH2D3B; breast cancer anti-estrogen resistance protein 3
  K23694 GRAP; GRB2-related adapter protein
  K23695 GRB7; growth factor receptor-bound protein 7
  K23696 GRB14; growth factor receptor-bound protein 14
  K23697 SHB_D_E_F; SH2 domain-containing adapter protein B/D/E/F
  K23698 SLA; src-like-adapter
Other SH2 and SH3-containing proteins
  K23699 HSH2D; hematopoietic SH2 domain-containing protein
  K23689 SH2D3A; SH2 domain-containing protein 3A
  K23690 SH2D3C; SH2 domain-containing protein 3C
  K23701 SH2D5; SH2 domain-containing protein 5
  K23710 ABI3; abi gene family member 3
  K23702 MACC1; metastasis-associated in colon cancer protein 1
  K16655 MIA; melanoma inhibitory activity protein
  K23703 MIA2, CTAGE5; melanoma inhibitory activity protein 2
  K23704 MIA3, TANGO1; transport and Golgi organization protein 1
  K23705 SASH1; SAM and SH3 domain-containing protein 1
  K23706 SASH3; SAM and SH3 domain-containing protein 3
  K23707 SAMSN1; SAM domain-containing protein SAMSN-1
  K23708 SORBS2; sorbin and SH3 domain-containing protein 2
  K23709 SORBS3; vinexin
  K23711 STAC; SH3 and cysteine-rich domain-containing protein
  K23712 STAC2; SH3 and cysteine-rich domain-containing protein 2
  K23713 STAC3; SH3 and cysteine-rich domain-containing protein 3
  K23714 SH3D19; SH3 domain-containing protein 19
  K23715 SH3D21; SH3 domain-containing protein 21
  K23716 VXN; vexin
  K23740 SH3BGR; SH3 domain-binding glutamic acid-rich protein

## Pleckstrin homology (PH) domain-containing proteins
Dbl-Like RhoGEF family proteins
  K16847 TIAM2; T-lymphoma invasion and metastasis-inducing protein 2
  K05721 FGD2; FYVE, RhoGEF and PH domain containing 2
  K05723 FGD4; FYVE, RhoGEF and PH domain containing 4
  K05724 FGD5_6; FYVE, RhoGEF and PH domain containing 5/6
Other PH domain-containing proteins
  K23781 ADAP, CENTA; Arf-GAP with dual PH domain-containing protein
  K23782 AFAP1L; actin filament associated protein 1-like
  K08283 COL4A3BP; collagen type IV alpha-3-binding protein
  K17083 FERMT2, KIND2; kindlin 2
  K23780 GAB3; GRB2-associated-binding protein 3
  K23795 IPCEF1; interactor protein for cytohesin exchange factors 1
  K23792 MPRIP; myosin phosphatase Rho-interacting protein
  K23793 PHLDA; pleckstrin homology-like domain family A
  K23794 PHLDB; pleckstrin homology-like domain family B
  K15370 PLCL2; inactive phospholipase C-like protein 2
  K23796 PLEKHA1_2; pleckstrin homology domain-containing family A member 1/2
  K23797 PLEKHA4_5_6_7; pleckstrin homology domain-containing family A member 4/5/6/7
  K23857 PLEKHB; pleckstrin homology domain-containing family B
  K23858 PLEKHF; pleckstrin homology domain-containing family F
  K23859 PLEKHG1_2_3; pleckstrin homology domain-containing family G member 1/2/3
  K23860 PLEKHG4; pleckstrin homology domain-containing family G member 4
  K23861 PLEKHG6; pleckstrin homology domain-containing family G member 6
  K24020 PLEKHH; pleckstrin homology domain-containing family H
  K24021 PLEKHJ; pleckstrin homology domain-containing family J
  K24022 PLEKHO; pleckstrin homology domain-containing family O
  K24023 RALGPS; Ras-specific guanine nucleotide-releasing factor RalGPS
  K24024 RTKN; rhotekin
  K24025 STAP1; signal-transducing adaptor protein 1
  K24026 STAP2; signal-transducing adaptor protein 2
  K24027 VEPH1, MELT; protein melted

## Phosphotyrosine binding (PTB) domain-containing proteins
IRS related family proteins
  K14752 DOK1; docking protein 1
  K20234 DOK2; docking protein 2
  K24036 DOK3; docking protein 3
  K24037 DOK4_5_6, IRS5_6; docking protein 4/5/6
  K24038 DOK7; docking protein 7
  K12461 FRS2; fibroblast growth factor receptor substrate 2
  K24039 FRS3; fibroblast growth factor receptor substrate 3
Other PTB domain-containing proteins
  K24035 APBA3, 11L2; amyloid beta A4 precursor protein-binding family A member 3
  K04530 APBB2, FE65L1; amyloid beta A4 precursor protein-binding family B member 2
  K29101 APBB3, FE65L2; amyloid beta A4 precursor protein-binding family B member 3

## EF-hand domain-containing proteins
CREC family proteins
  K23898 RCN1; reticulocalbin-1
  K23899 RCN2; reticulocalbin-2
  K23900 RCN3; reticulocalbin-3
  K23901 CALU; calumenin
Calcium binding proteins
  K23531 CABP1_2_4_5; calcium-binding protein 1/2/4/5
  K23849 CABP7_8, CALN2_1; calcium-binding protein 7/8
  K17259 CIB1; calcium and integrin-binding protein 1
  K23837 CIB2; calcium and integrin-binding protein 2
  K23838 CIB3; calcium and integrin-binding protein 3
  K23839 CIB4; calcium and integrin-binding protein 4
  K23850 CRNN; cornulin
  K23851 EFCAB6; EF-hand calcium-binding domain-containing protein 6
  K23853 EFCAB11; EF-hand calcium-binding domain-containing protein 11
  K22827 MICU1; calcium uptake protein 1, mitochondrial
  K22828 MICU2; calcium uptake protein 2, mitochondrial
  K23843 MICU3; calcium uptake protein 3, mitochondrial
  K19932 NCS1; neuronal calcium sensor
  K23854 NECAB; N-terminal EF-hand calcium-binding protein
  K23846 HPCA; neuron-specific calcium-binding protein hippocalcin
  K23847 HPCAL1; hippocalcin-like protein 1
  K19936 VSNL1; visinin-like protein 1
  K23848 HPCAL4; hippocalcin-like protein 4
  K23855 KCNIP; Kv channel-interacting protein
S100 proteins
  K23770 S100B; protein S100-B
  K23771 S100P; protein S100-P
  K14734 S100G; protein S100-G
  K23772 S100Z; protein S100-Z
Other EF-hand domain-containing proteins
  K14757 CALB1, CALB; calbindin
  K23908 CALB2; calretinin
  K23909 CAPS; calcyphosin
  K23929 EFHB; EF-hand domain-containing family member B
  K23029 EFHC1; EF-hand domain-containing protein 1
  K23921 EFHD1; EF-hand domain-containing family member D1
  K23922 EFHD2; EF-hand domain-containing family member D2
  K23912 FSTL1; follistatin-related protein 1
  K23915 FSTL5; follistatin-related protein 5
  K23923 GCA; grancalcin
  K23924 SRI; sorcin
  K08328 GUCA1; guanylate cyclase activator 1
  K19695 NCALD; neurocalcin delta
  K03213 NKD; naked cuticle
  K20371 NUCB; nucleobindin
  K23925 OCM; oncomodulin
  K23902 PDCD6; programmed cell death protein 6
  K23905 PEF1; peflin
  K06711 PH-4; hypoxia-inducible factor prolyl 4-hydroxylase [EC:1.14.11.-]
  K23926 PVALB; parvalbumin alpha
  K17199 RASEF, RAB45; Ras and EF-hand domain-containing protein
  K13764 RCVRN; recoverin
  K23927 RPTN; repeatin
  K04962 RYR2; ryanodine receptor 2
  K23928 SCGN; secretagogin

## EVH1 / WASP homology (WH) domain-containing proteins
WH1 domain-containing proteins
  K05747 WAS; Wiskott-Aldrich syndrome protein
WH2 domain-containing proteins
  K24046 COBLL1; cordon-bleu protein-like 1
  K24047 ESPN; espin

## PDZ domain-containing proteins
MAGUK family proteins
  K21880 MPP1; MAGUK 55 kDa erythrocyte membrane protein
  K24048 MPP2; MAGUK p55 subfamily member 2
  K24049 MPP3; MAGUK p55 subfamily member 3
  K21109 MPP4; MAGUK p55 subfamily member 4
  K06091 MPP5, PALS1; MAGUK p55 subfamily member 5
  K28619 MPP6; MAGUK p55 subfamily member 6
  K28620 MPP7; MAGUK p55 subfamily member 7
Other PDZ domain-containing proteins
  K23783 CNKSR1, CNK1; connector enhancer of kinase suppressor of Ras 1
  K17536 CNKSR2, CNK2, KSR2; connector enhancer of kinase suppressor of Ras 2
  K23784 CNKSR3, CNK3; connector enhancer of kinase suppressor of Ras 3
  K24053 GRASP; general receptor for phosphoinositides 1-associated scaffold protein
  K24054 GOPC; Golgi-associated PDZ and coiled-coil motif-containing protein
  K24055 LRRC7; leucine-rich repeat-containing protein 7
  K24057 PDZK1, PDZD1; DZ domain-containing protein 1
  K24058 PDZD2; PDZ domain-containing protein 2
  K24059 PDZD3; PDZ domain-containing protein 3
  K24056 PDZD4; PDZ domain-containing protein 4
  K22862 INTU, CPLANE4, PDZD6; protein inturned
  K21882 PDZD7; PDZ domain-containing protein 7
  K24060 PDZD8; PDZ domain-containing protein 8
  K24061 PDZD11; PDZ domain-containing protein 11
  K24062 PICK1; PRKCA-binding protein
  K24065 SNTG; gamma-syntrophin
  K24066 SYNPO2; synaptopodin-2
  K24067 TAX1BP3; Tax1-binding protein 3
  K27395 PRX; periaxin

## Phox homology (PX) domain-containing proteins
Sorting nexins
  K17921 SNX7_30; sorting nexin-7/30
  K17925 SNX13; sorting nexin-13
  K17926 SNX14; sorting nexin-14
  K17927 SNX15; sorting nexin-15
  K17928 SNX16; sorting nexin-16
  K17929 SNX17; sorting nexin-17
  K17930 SNX19; sorting nexin-19
  K17931 SNX20; sorting nexin-20
  K17932 SNX21; sorting nexin-21
  K17941 SNX22_24; sorting nexin-22/24
  K17935 SNX29; sorting nexin-29
  K17937 SNX31; sorting nexin-31
Other PX domain-containing proteins
  K24094 HS1BP3; HCLS1-binding protein 3
  K24095 NISCH; nischarin

## Zinc finger domain-containing proteins
MYND-type zinc finger domain-containing proteins
  K10053 RUNX1T1, CBFA2T1; CBFA2/RNUX1 translocation partner 1
  K22751 CBFA2T2; CBFA2/RUNX1 translocation partner 2
  K22752 CBFA2T3; CBFA2/RUNX1 translocation partner 3
  K24630 ZMYND8; protein kinase C-binding protein 1
  K24631 ANKMY1, ZMYD13; ankyrin repeat and MYND domain-containing protein 1
  K24632 ZMYND19; zinc finger MYND domain-containing protein 19
  K24633 ANKMY2, ZMYND20, DAF25; ankyrin repeat and MYND domain-containing protein 2
  K24634 SMYD4, ZMYND21; SET and MYND domain-containing protein 4 [EC:2.1.1.-]
  K24635 SMYD5, ZMYND23; SET and MYND domain-containing protein 5 [EC:2.1.1.-]
MYM-type zinc finger domain-containing proteins
  K24674 ZMYM1; zinc finger MYM-type protein 1
  K24676 ZMYM5; zinc finger MYM-type protein 5
AN1-type zinc finger domain-containing proteins
  K24684 ZFAND1; AN1-type zinc finger protein 1
  K24685 ZFAND2; AN1-type zinc finger protein 2
  K24686 ZFAND3; AN1-type zinc finger protein 3
  K12163 ZFAND4, ANUBL1; AN1-type zinc finger protein 4
  K24687 ZFAND5_6; AN1-type zinc finger protein 5/6
SWIM-type zinc finger domain-containing proteins
  K26145 ZSWIM1; zinc finger SWIM domain-containing protein 1
  K26146 ZSWIM4; zinc finger SWIM domain-containing protein 4
  K26147 ZSWIM5; zinc finger SWIM domain-containing protein 5
Other zinc finger domain-containing proteins
  K24642 ZBED5_7_8_9, BUSTER; zinc finger BED domain-containing protein 5/7/8/9
  K24691 ZNF106; zinc finger protein 106
  K26542 ZNF346, JAZ; zinc finger protein 346
  K19325 ZNF592; zinc finger protein 592
  K24945 ZC3H7; zinc finger CCCH domain-containing protein 7

## LIM domain-containing proteins
Nuclear LMO family proteins
  K24098 LMO1_3; rhombotin-1/3
  K15612 LMO2; rhombotin-2
  K24099 LMO4; LIM domain transcription factor LMO4
CRP family proteins
  K24412 CRIP1, CRP1; cysteine-rich protein 1
  K24413 CRIP2_3, CRP2_3; cysteine-rich protein 2/3
FHL family proteins
  K14365 FHL1, SLIM1; four and a half LIM domains protein 1
  K14380 FHL2; four and a half LIM domains protein 2
  K24414 FHL3; four and a half LIM domains protein 3
  K24415 FHL5, ACT; four and a half LIM domains protein 5
PINCH family proteins
  K23354 LIMS1_2, PINCH1_2; LIM and senescent cell antigen-like-containing domain protein 1/2
Paxillin family proteins
  K05760 PXN; paxillin
  K24314 LPXN; leupaxin
  K24315 TGFB1I1; transforming growth factor beta-1-induced transcript 1 protein
Testin family proteins
  K24270 TES; testin
  K24417 LMCD1; LIM and cysteine-rich domains protein 1
PDZ-LIM family proteins
  K23353 PDLIM1_2_3_4; PDZ and LIM domain protein 1/2/3/4
  K19867 PDLIM5_6_7; PDZ and LIM domain protein 5/6/7
LASP family proteins
  K24420 LASP1; LIM and SH3 domain protein 1
  K24421 NRAP; nebulin-related-anchoring protein
Other lim domain-containing proteins
  K24416 FBLIM1, FBLP1; filamin-binding LIM protein 1
  K24422 LIMCH1; LIM and calponin homology domains-containing protein 1
  K24423 ZNF185; zinc finger protein 185
  K24424 SCEL; sciellin
  K28605 LIMD2; LIM domain-containing protein 2
Lim domain binding proteins
  K15617 LDB1; LIM domain-binding protein 1
  K24143 LDB2; LIM domain-binding protein 2

## Laminin domain-containing proteins
Laminin G domain-containing proteins
  K07379 CNTNAP1; contactin associated protein 1
  K07380 CNTNAP2; contactin associated protein-like 2
  K24337 CNTNAP3_4; contactin associated protein-like 3/4
  K24338 CNTNAP5; contactin associated protein-like 5
  K24341 EGFRAM; pikachurin
  K19601 EYS; protein eyes shut
  K24342 NELL; protein kinase C-binding protein NELL
Laminin EGF-like domain-containing proteins
  K24333 MEGF6; multiple epidermal growth factor-like domains protein 6
  K24334 MEGF9; multiple epidermal growth factor-like domains protein 9
  K24331 PEAR1, MEGF12; platelet endothelial aggregation receptor 1
  K24319 SCARF2; scavenger receptor class F member 2

## Fibronectin (FN) domain-containing proteins
Fibronectin type I domain-containing proteins
  K05717 FN1; fibronectin 1
  K01328 F12; coagulation factor XII (Hageman factor) [EC:3.4.21.38]
Fibronectin type II domain-containing proteins
  K24474 BSPH, ELSPBP2; binder of sperm protein
  K24475 ELSPBP1; epididymal sperm-binding protein 1
Fibronectin type III domain-containing proteins
  K24477 ABI3BP; target of Nesh-SH3
  K24478 ANKFN1; ankyrin repeat and fibronectin type-III domain-containing protein 1
  K24479 ASTN; astrotactin
  K24480 CMYA5; cardiomyopathy-associated protein 5
  K24481 CRLF1; cytokine receptor-like factor 1
  K24482 CRLF3; cytokine receptor-like factor 3
  K24483 FANK1; fibronectin type 3 and ankyrin repeat domains protein 1
  K16362 FLRT; leucine-rich repeat transmembrane protein FLRT
  K24484 FNDC1; fibronectin type III domain-containing protein 1
  K24485 FNDC3; fibronectin type III domain-containing protein 3
  K24486 FNDC4_5; fibronectin type III domain-containing protein 4/5
  K24487 FNDC7; fibronectin type III domain-containing protein 7
  K24488 FNDC8; fibronectin type III domain-containing protein 8
  K24489 FSD1; fibronectin type III and SPRY domain-containing protein 1
  K24490 FSD2; fibronectin type III and SPRY domain-containing protein 2
  K16354 LRFN1, SALM2; leucine-rich repeat and fibronectin type-III domain-containing protein 1
  K16355 LRFN2, SALM1; leucine-rich repeat and fibronectin type-III domain-containing protein 2
  K16356 LRFN3, SALM4; leucine-rich repeat and fibronectin type-III domain-containing protein 3
  K16357 LRFN4, SALM3; leucine-rich repeat and fibronectin type-III domain-containing protein 4
  K16358 LRFN5, SALM5; leucine-rich repeat and fibronectin type-III domain-containing protein 5
  K24491 LRIT; leucine-rich repeat, immunoglobulin-like domain and transmembrane domain-containing protein
  K24492 LRRN1_2_3; leucine-rich repeat neuronal protein 1/2/3
  K24493 LRRN4; leucine-rich repeat neuronal protein 4
  K24494 MYBPH; myosin-binding protein H
  K24495 MYOM; myomesin
  K24496 NPHS1; nephrin
  K24497 PHYHIP; phytanoyl-CoA hydroxylate-interacting protein
  K24499 UMODL1; uromodulin-like 1
  K24500 VASN; vasorin

## C1q domain-containing proteins
Adiponectin / short collagen group proteins
  K07296 ADIPOQ, ACDC; adiponectin
  K24211 C1QTNF2; complement C1q and tumor necrosis factor-related protein 2
  K24212 C1QTNF5; complement C1q and tumor necrosis factor-related protein 5
  K24218 C1QTNF7; complement C1q and tumor necrosis factor-related protein 7
  K24213 C1QTNF9; complement C1q and tumor necrosis factor-related protein 9
  K24214 OTOL1; otolin-1
CBLN / gliacolin group proteins
  K24235 CBLN; cerebellin
  K19470 C1QTNF1_6_8; complement C1q tumor necrosis factor-related protein 1/6/8
  K24236 C1QTNF3; complement C1q and tumor necrosis factor-related protein 3
  K24237 C1QTNF4; complement C1q and tumor necrosis factor-related protein 4
  K21410 C1QTNF12, FAM132A; adipolin
  K24381 ERFE, FAM132B; erythroferrone
Emilin / mutimerin group proteins
  K24246 EMILIN; emilin
  K24247 MMRN; multimerin
  K24248 EMID1; EMI domain-containing protein 1
  K24358 COL26A, EMID2; collagen type XXVI alpha (EMI domain-containing protein 2)

## Thrombospondin domain-containing proteins
F-spondins
  K24427 SPON1; spondin-1
  K24428 SPON2; spondin-2
ADAMTS-like proteins
  K24429 ADAMTSL1_3; ADAMTS-like protein 1/3
  K24430 ADAMTSL2; ADAMTS-like protein 2
  K23369 ADAMTSL4; ADAMTS-like protein 4
  K24432 ADAMTSL5; ADAMTS-like protein 5
  K23377 THSD4, ADAMTSL6; thrombospondin type-1 domain-containing protein 4
Other thrombospondin domain-containing proteins
  K24433 THSD1; thrombospondin type-1 domain-containing protein 1
  K24434 SSPO; SCO-spondin
  K24435 ISM; isthmin
  K24436 CILP; cartilage intermediate layer protein
  K24437 TSEAR; thrombospondin-type laminin G domain and EAR repeat-containing protein

## EGF-like domain-containing proteins
hEGF domain-containing proteins
  K24461 DLK1; protein delta homolog 1
  K24462 DLK2, EGFL9; protein delta homolog 2
  K24463 DNER; delta and Notch-like epidermal growth factor-related receptor
  K24469 SVEP1; sushi, von Willebrand factor type A, EGF and pentraxin domain-containing protein 1
cEGF domain-containing proteins
  K06826 NID; nidogen (entactin)
  K24431 OPA3; oncoprotein-induced transcript 3 protein
hEGF / cEGF domain-containing proteins
  K18262 EFEMP1, FBLN3; EGF-containing fibulin-like extracellular matrix protein 1
  K19866 EFEMP2; EGF-containing fibulin-like extracellular matrix protein 2
  K17340 FBLN5; fibulin 5
  K17341 HMCN; hemicentin
  K17342 FBLN7; fibulin 7
  K24464 EDIL3; EGF-like repeat and discoidin I-like domain-containing protein 3
  K24465 EGFL7_8; epidermal growth factor-like protein 7/8
  K19559 LTBP1; latent transforming growth factor beta binding protein 1
  K08023 LTBP2_3_4; latent transforming growth factor beta binding protein 2/3/4
  K24466 NOTCH2NL; Notch homolog 2 N-terminal-like protein
  K24467 PROZ; vitamin K-dependent protein Z
  K24468 SCUBE1_3; signal peptide, CUB and EGF-like domain-containing protein 1/3
  K24470 SNED1, IRE-BP1; insulin-responsive sequence DNA-binding protein 1
Other EGF-like domain-containing proteins
  K24471 EPGN; epigen
  K24473 TENM, ODZ; teneurin

## Von Willebrand domain-containing proteins
VWA domain-containing proteins
  K19467 MATN; matrilin
  K23574 COCH; cochlin
  K24506 VIT; vitrin
  K24507 VWA1; von Willebrand factor A domain-containing protein 1
  K24508 VWA2; von Willebrand factor A domain-containing protein 2
  K24509 VWA3; von Willebrand factor A domain-containing protein 3
  K24510 VWA5; von Willebrand factor A domain-containing protein 5
  K24511 VWA7; von Willebrand factor A domain-containing protein 7
  K24512 VWA8; von Willebrand factor A domain-containing protein 8
  K24514 ITIH4; inter-alpha-trypsin inhibitor heavy chain H4
  K24515 ITIH5; inter-alpha-trypsin inhibitor heavy chain H5
  K24516 ITIH6; inter-alpha-trypsin inhibitor heavy chain H6
  K24524 CPNE1_2_3; copine 1/2/3
  K24525 CPNE4_6_7; copine 4/6/7
  K24523 CPNE5_8_9; copine 5/8/9
VWC domain-containing proteins
  K24517 BMPER; BMP-binding endothelial regulator protein
  K24518 CRIM1; cysteine-rich motor neuron 1 protein
  K24519 VWCE; von Willebrand factor C and EGF domain-containing protein
  K24520 CHRDL1; chordin-like protein 1
  K24521 VWC2; brorin
  K24522 KCP; kielin/chordin-like protein

## Other domain-containing proteins
WD40 repeat (WDR) domain-containing proteins
  K24725 AAMP; angio-associated migratory cell protein
  K24731 DMWD; dystrophia myotonica WD repeat-containing protein
  K24732 GNB1L; guanine nucleotide-binding protein subunit beta-like protein 1
  K24733 LRWD1; leucine-rich repeat and WD repeat-containing protein 1
  K24734 NWD; NACHT domain- and WD repeat-containing protein
  K24736 WDR1, AIP1; WD repeat-containing protein 1 (actin-interacting protein 1)
  K24737 WDR6; WD repeat-containing protein 6
  K24739 WDR13; WD repeat-containing protein 13
  K24740 WDR17; WD repeat-containing protein 17
  K24741 WDR20; WD repeat-containing protein 20
  K24742 WDR25; WD repeat-containing protein 25
  K24743 WDR31; WD repeat-containing protein 31
  K24744 WDR37; WD repeat-containing protein 37
  K24745 WDR38; WD repeat-containing protein 38
  K24746 WDR47; WD repeat-containing protein 47
  K24747 WDR49; WD repeat-containing protein 49
  K24748 WDR53; WD repeat-containing protein 53
  K24749 WDR54; WD repeat-containing protein 54
  K24750 WDR55, JIP5; WD repeat-containing protein 55
  K24751 WDR64; WD repeat-containing protein 64
  K24753 WDR72; WD repeat-containing protein 72
  K24754 WDR73; WD repeat-containing protein 73
  K24756 WDR86; WD repeat-containing protein 86
  K24757 WDR88; WD repeat-containing protein 88
  K24758 WDR89; WD repeat-containing protein 89
  K24764 WDSUB1; WD repeat, SAM and U-box domain-containing protein 1
  K24765 CREC; catabolite repression protein CreC
WW domain-containing proteins
  K24774 FNBP4; formin-binding protein 4
  K19329 WWOX; WW domain-containing oxidoreductase
  K24775 WBP1; WW domain-binding protein 1
  K22524 WBP2; WW domain-binding protein 2
FYVE domain-containing proteins
  K24779 ZFYVE21; zinc finger FYVE domain-containing protein 21
Tubby family proteins
  K19600 TUB, TULP; tubby and related proteins
  K24720 TULP4; tubby-related protein 4
FERM domain-containing proteins
  K23961 EPB41L1_2_3; band 4.1-like protein 1/2/3
  K23962 EPB41L4A, NBL4; band 4.1-like protein 4A
  K21111 EPB41L4B, EHM2, LULU2; band 4.1-like protein 4B
  K23963 EPB41L5; band 4.1-like protein 5
  K23954 FRMPD1; FERM and PDZ domain-containing protein 1
  K23955 FRMPD2; FERM and PDZ domain-containing protein 2
  K23959 FRMPD3; FERM and PDZ domain-containing protein 3
  K23956 FRMPD4; FERM and PDZ domain-containing protein 4
  K23969 FRMD3_5; FERM domain-containing protein 3/5
  K23970 FRMD4; FERM domain-containing protein 4
JAKMIP domain-containing proteins
  K24783 JAKMIP1; janus kinase and microtubule-interacting protein 1
  K24784 JAKMIP2; janus kinase and microtubule-interacting protein 2
  K24785 JAKMIP3; janus kinase and microtubule-interacting protein 3
RUN domain-containing proteins
  K24786 RUNDC1; RUN domain-containing protein 1
  K24787 RUNDC3; RUN domain-containing protein 3
Patched domain-containing proteins
  K24682 PTCHD; patched domain-containing protein
  K24680 DISP1; protein dispatched 1
  K24681 DISP2; protein dispatched 2
  K24683 DISP3, PTCHD2; protein dispatched 3
Fasciclin domain-containing proteins
  K19897 FAS1; fasciclin 1
  K19519 TGFBI, BIGH3; transforming growth factor-beta-induced protein
  K24790 POSTN; periostin
CUB domain-containing proteins
  K24792 CDCP2; CUB domain-containing protein 2
  K24793 CUZD1; CUB and zona pellucida-like domain-containing protein 1
  K24794 DCBLD; discoidin, CUB and LCCL domain-containing protein
  K23091 KREMEN; kremen protein
  K24359 MFRP; membrane frizzled-related protein
  K24360 NETO; neuropilin and tolloid-like protein
  K24361 PCOLCE; procollagen C-endopeptidase enhancer
  K24362 PAMR1; inactive serine protease PAMR1
  K24363 SEZ6; seizure protein 6
Sushi domain-containing proteins
  K23818 SRPX; sushi repeat-containing protein SRPX
  K19408 SRPX2; sushi repeat-containing protein SRPX2
  K23819 SUSD1; sushi domain-containing protein 1
  K23820 SUSD2; sushi domain-containing protein 2
  K23821 SUSD3; sushi domain-containing protein 3
  K23822 SUSD4; sushi domain-containing protein 4
  K23823 SUSD5; sushi domain-containing protein 5
  K23824 SUSD6; sushi domain-containing protein 6
BTB-POZ domain-containing proteins
  K24808 BTBD17; BTB/POZ domain-containing protein 17
  K24811 BTBD18; BTB/POZ domain-containing protein 18
  K24809 CCIN; calicin
  K24810 IBTK; inhibitor of Bruton tyrosine kinase
HEAT repeat domain-containing proteins
  K24812 HEATR3; HEAT repeat-containing protein 3
  K24813 HEATR4; HEAT repeat-containing protein 4
  K24815 HEATR6; HEAT repeat-containing protein 6
  K24816 MROH1, HEATR7A; maestro heat-like repeat-containing protein family member 1
  K24817 MROH2, HEATR7B; maestro heat-like repeat-containing protein family member 2
  K24818 RIPOR, FAM65; Rho family-interacting cell polarization regulator
Armadillo repeat domain-containing proteins
  K24124 ARMC3; armadillo repeat-containing protein 3
  K24166 ARMC6; armadillo repeat-containing protein 6
  K24167 ARMC10; armadillo repeat-containing protein 10
  K24168 ARMC12; armadillo repeat-containing protein 12
  K24169 THADA, ARMC13; thyroid adenoma-associated protein
  K26233 ARMCX5; armadillo repeat-containing X-linked protein 5
  K26234 BHLHB9, GPRASP3; G-protein coupled receptor-associated sorting protein 3
Tetratricopeptide repeat-containing proteins
  K24848 IFIT2; interferon-induced protein with tetratricopeptide repeats 2
  K24849 IFIT3; interferon-induced protein with tetratricopeptide repeats 3
  K24924 RAPSN; receptor-associated protein of the synapse
  K24044 RGPD; RANBP2-like and GRIP domain-containing protein
  K24929 TTC6; tetratricopeptide repeat protein 6
  K24930 TTC9; tetratricopeptide repeat protein 9
  K24933 TTC22; tetratricopeptide repeat protein 22
  K24935 TTC27; tetratricopeptide repeat protein 27
  K24946 TTC32; tetratricopeptide repeat protein 32
  K24947 TTC34; tetratricopeptide repeat protein 34
  K24942 TTC38; tetratricopeptide repeat protein 38
  K24943 TTC39; tetratricopeptide repeat protein 39
  K24944 TTC41; tetratricopeptide repeat protein 41
RRM domain-containing proteins
  K24979 BOLL; protein boule-like
  K24980 DAZ; deleted in azoospermia protein
  K24981 DND1; dead end 1
  K24982 ENOX; ecto-NOX disulfide-thiol exchanger
  K17392 IGF2BP2; insulin-like growth factor 2 mRNA-binding protein 2
  K24990 RBMS; RNA-binding motif, single-stranded-interacting protein
  K24991 MTHFSD; methenyltetrahydrofolate synthase domain-containing protein
  K24994 RALYL; RNA-binding Raly-like protein
  K25000 RAVER2; ribonucleoprotein PTB-binding 2
  K25078 RBM33; RNA-binding protein 33
  K25079 RBM42; RNA-binding protein 42
  K25080 RBM44; RNA-binding protein 44
  K25081 RBM45; RNA-binding protein 45
  K25083 RBM47; RNA-binding protein 47
  K25095 SLIRP; SRA stem-loop-interacting RNA-binding protein, mitochondrial
  K25093 SLTM; SAFB-like transcription modulator
CAP domain-containing proteins
  K24834 GLIPR1; glioma pathogenesis-related protein 1
  K24835 GLIPR2; glioma pathogenesis-related protein 2
  K24836 PI15, CRISP8; peptidase inhibitor 15
  K24243 CRISPLD; cysteine-rich secretory protein LCCL domain-containing
IQ domain-containing proteins
  K24837 IQCA, DRC11; dynein regulatory complex subunit 11
  K24839 IQCD, DRC10; dynein regulatory complex subunit 10
  K24840 IQCF; IQ domain-containing protein F
  K24841 IQCG, DRC9; dynein regulatory complex subunit 9
  K24842 IQCH; IQ domain-containing protein H
  K24832 IQCJ; IQ domain-containing protein J
  K24838 IQUB; IQ and ubiquitin-like domain-containing protein
BEN domain-containing proteins
  K27846 BEND2; BEN domain-containing protein 2
  K27847 BEND6; BEN domain-containing protein 6
  K29376 BEND7; BEN domain-containing protein 7
Others
  K26405 CCDC25; coiled-coil domain-containing protein 25
  K23729 CCDC39; coiled-coil domain-containing protein 39
  K23730 CCDC40; coiled-coil domain-containing protein 40
  K23731 CCDC103; coiled-coil domain-containing protein 103
  K23930 FAM83; protein FAM83
  K24828 LCA5; lebercilin
  K24822 LOXHD1; lipoxygenase homology domain-containing protein 1
  K24127 MAGE; melanoma-associated antigen
  K24829 MINAR1; major intrinsically disordered Notch2-binding receptor 1
  K24830 MINAR2; major intrinsically disordered Notch2-binding receptor 2
  K24833 SCHP1; schwannomin-interacting protein 1
  K29075 DBNDD1; dysbindin domain-containing protein 1
  K29082 DBNDD2; dysbindin domain-containing protein 2
  K29044 GILP; GSH-induced LITAF domain protein
